Relations of Homo sapiens ZMYND10 in Comparative Toxicogenomics Database, through Pathway Commons

ZMYND10 is affected by 5-aza-2'-deoxycytidine [PMID 18819746]; N(alpha)-methyl-L-tryptophan [PMID 31054353]; aflatoxin B1 [PMID 28458013]; amiodarone [PMID 19774075]; aristolochic acid A [PMID 33212167]; benzo[a]pyrene [PMID 27901495]; bisphenol A [PMID 20170705, 25181051, 31610501]; diethylstilbestrol [PMID 19371625]; entinostat [PMID 27188386]; mono(2-ethylhexyl) phthalate [PMID 31059758, 36695872]; sodium arsenite [PMID 24570342]; sunitinib [PMID 31533062]; testosterone [PMID 33359661]; trichostatin A [PMID 18819746]; valproic acid [PMID 29154799]; zearalenone [PMID 19371625].